Caption: Wnt/β-catenin signalling. In the absence of Wnt (left), β-catenin phosphorylated by casein kinase 1α (CK1) is further phosphorylated by glycogen synthase kinase 3 (GSK3) within the ‘destruction complex’ which also includes adenomatous polyposis coli (APC). The phosphorylated β-catenin is recognized by a E3 ubiquitin ligase (not shown) which targets it for proteasome degradation. In the nucleus, the target genes of the pathway are kept in an ‘OFF’ state by TCF family members. During Wnt activation (centre), the destruction complex is sequestered to the cell surface via Dishevelled (Dvl), this leads to β-catenin stabilization, which enters into the nucleus, interacts with TCF family members and promotes the transcription of target genes. Right: β-catenin can also be found as part of the adherens junctions where it interacts with E-Cadherin, this interaction can regulate the availability of β-catenin for signalling.
Paper: Wnt/β-catenin signalling and the dynamics of fate decisions in early mouse embryos and embryonic stem (ES) cells. Silvia Muñoz-Descalzo, et al. Semin Cell Dev Biol. ;47-48:101-109. PMC4955857, F3
Pathway figure: Wnt/Beta-catenin signalling
